Anti-DDR1 mAb exerts anticancer effects through three primary mechanisms
Targeted DDR1
Treatment Strategy Enhances PD‑1
Immunotherapy Efficacy against Gastric Cancer. Yonggang Tian, et al. J Med Chem. 2025 Oct 27;68(21). PMC12621241, F9

Anti-DDR1 mAb exerts anticancer effects through three primary mechanisms. (A) The DDR1 mAb competitively binds to collagen I (Col I), inhibiting the Col I-DDR1-ERK pathway and suppressing GC progression. (B) The DDR1 mAb exerts antitumor effects by mediating ADCC and CDC. (C) The DDR1 mAb enhances CCL3 and CXCL11 expression, thereby inducing CD8+ T cells to release perforin and granzymes to kill target cells

Candidate Homo sapiens genes, from OCR of the figure and alias matching: DDR1, GC, CCL3, CXCL2, CTRL
Candidate Mus musculus genes, from OCR of the figure and alias matching: Ddr1, Gc, Ccl3, Cxcl2, Ctrl
